Environmental impacts on genotype-phenotype-fitness relationships
Plasticity and environment-specific relationships between gene expression and fitness in Saccharomyces cerevisiae. Mohammad A. Siddiq, et al. bioRxiv. 2024 Apr 15;NA(NA). PMC11042213, F1

(A) The schematic shows that Genotype and Environment both influence the development of a Phenotype and that Phenotype and Environment together determine an organism’s relative Fitness. The grey dotted line connecting Fitness to Genotype reflects reproduction and potential evolutionary changes in allele frequencies from one generation to the next. (B) Allelic variation for a gene’s promoter (with arrowheads indicating the gene’s transcription start site) is shown under Genotype, leading to variation in the gene’s expression (shown with curvy lines representing differences in RNA abundance in budding yeast cells) shown under Phenotype, and variation in the abundance of different yeast genotypes resulting from their differences in gene expression shown under Fitness. Hypothetical differences in RNA abundance and relative fitness between two environments (Env. A and Env. B) are also shown. (C, D) Solid lines show the relationship between a focal gene’s expression and fitness in two different environments (green = environment A; purple = environment B). The black dot shows the expression and fitness of a “wild-type” promoter allele, with both values defined as 1. The green and purple dots show the expression and fitness of the same alternate promoter allele in environment A (green) and environment B (purple) with expression and fitness defined relative to the wild-type allele. The green and purple dotted arrows highlight the effects of genetic differences between the wild-type and alternate promoter alleles on gene expression and fitness in each environment. Panel C shows a case where the genetic difference between the wild-type and alternate allele (e.g., a new mutation) has the same effect on the focal gene’s expression in both environments (ExpA = ExpB; no phenotypic plasticity) but different effects on fitness (FitA ≠ FitB) due to differences in the shape of the fitness function between environments. Panel D shows a case where the genetic difference between the wild-type and alternate allele (e.g., a new mutation) has different effects on the focal gene’s expression in the two environments (ExpA ≠ ExpB; phenotypic plasticity) but the same effect on fitness (FitA ≠ FitB) due to differences in the shape of the fitness function between environments. Note that if the wild-type and alternate alleles are considered together, the case shown in C exhibits a gene-by-environment interaction for fitness because the alternate allele shows differences in fitness between the two environments but the wild-type allele does not; this case does not show a gene-by-environment interaction for gene expression because expression is the same for both alleles in the two environments (SI Appendix Fig. S1A,B). The opposite is true for the case shown in panel D: a gene-by-environment interaction is present for gene expression but not fitness (SI Appendix Fig. S1C,D). (E) The abbreviated metabolic pathway shown illustrates how the carbon sources used in this study (glucose, galactose, glycerol, and ethanol) relate to the glycolysis/gluconeogenesis pathway. The enzyme encoded by the TDH3 gene (TDH3p) catalyzes the interconversion of glyceraldehyde-3-phoshate (GAP) to 1,3-biphosphoglycerate (1,3BP), as shown by the double-headed black arrow. Gray arrows highlight other metabolic steps; multiple gray arrows indicate reactions catalyzed by two or more enzymes

Possible Homo sapiens genes, matched automatically to the figure's text: ERVW-1, ERVK-20, ERVK-18, ERVK-32, MBNL1, XPO1, RASA1, RGS6
